6-Ketoprostaglandin F1 alpha
Gallus gallus, Comparative Toxicogenomics Database, MeSH D015121

Interactions in context:
- [Nanotubes, Carbon co-treated with OVAL protein] results in increased abundance of 6-Ketoprostaglandin F1 alpha (PMID 23642096)
